MNXR117321: 3',5'-diiodothyronamine 5'-deiodinase

Reaction: iodide (MNXM1371248) + 3'-iodothyronamine (MNXM8083) + Acceptor (MNXM8975) = a reduced two electron carrier (MNXM36) + 3',5'-diiodothyronamine (MNXM9934)
Not balanced or not checked.

The same reaction in each source database:
- MetaCyc RXN-12054: 3',5'-diiodothyronamine + a reduced two electron carrier => 3'-iodothyronamine + an oxidized electron carrier + iodide + H+
- ModelSEED rxn22362 (3',5'-diiodothyronamine 5'-deiodinase; RXN-12054.c): 3',5'-T2AM + Donor-H2 = H+ + I- + Acceptor + 3'-iodothyronamine
- ModelSEED rxn22363 (3',5'-diiodothyronamine 5'-deiodinase; RXN-12054.r): 3',5'-T2AM + Donor-H2 = H+ + I- + Acceptor + 3'-iodothyronamine
